# CREB1 (cAMP responsive element binding protein 1)

Organism: Homo sapiens
Source: OmniPath curated transcription factor targets

Targets, with the resources that list them (120):
- IL10 (interleukin 10): CollecTRI, CytReg, DoRothEA, DoRothEA-A, ExTRI, HTRI, HTRIdb, NTNU.Curated, RegNetwork, SIGNOR, TRED, TRRUST; PMID 10540320, 12493739, 17202341, 18263767, 19564345, 21986577, 22116830, 22140263 and 1 more
- GSK3B (glycogen synthase kinase 3 beta): ARACNe-GTEx, CollecTRI, DoRothEA, TRRUST; PMID 11579131
- SCYL1 (SCY1 like pseudokinase 1): KEGG
- RAB25 (RAB25, member RAS oncogene family): CollecTRI, DoRothEA, ExTRI, HOCOMOCO, HTRI, HTRIdb, NTNU.Curated; PMID 21075212
- STAR (steroidogenic acute regulatory protein): CollecTRI, DoRothEA, DoRothEA-A, ExTRI, GEREDB, HTRI, HTRIdb, KEGG, NTNU.Curated; PMID 12530631, 12790807, 12933667, 15550512, 17065415, 18583320, 19282384, 24708239
- INS-IGF2 (INS-IGF2 readthrough): DoRothEA, PAZAR; PMID 11544200
- CGA (glycoprotein hormones, alpha polypeptide): CollecTRI, DoRothEA, ExTRI, NTNU.Curated, RegNetwork, TFactS, TRED, TRRUST; PMID 10341006, 11014230, 11518798, 15637148, 21986493
- HCRTR2 (hypocretin receptor 2): CollecTRI, DoRothEA, HTRI, HTRIdb, Pavlidis2021; PMID 20156195
- CYP11B1 (cytochrome P450 family 11 subfamily B member 1): CollecTRI, DoRothEA, KEGG, RegNetwork, TRED, TRRUST; PMID 11196473
- RARB (retinoic acid receptor beta): CollecTRI, DoRothEA, DoRothEA-A, PAZAR, RegNetwork, TRED; PMID 2153268, 2164682, 7969156
- NRF1 (nuclear respiratory factor 1): CollecTRI, DoRothEA, ExTRI, NTNU.Curated, Pavlidis2021, TRRUST; PMID 20587593
- FN1 (fibronectin 1): CollecTRI, DoRothEA, DoRothEA-A, ExTRI, GEREDB, HTRI, HTRIdb, JASPAR, NTNU.Curated, PAZAR, RegNetwork, TRED; PMID 12372774, 1320003, 1404598, 15608673, 15908479, 1845987, 2170405, 22357921 and 3 more
- CCK (cholecystokinin): CollecTRI, DoRothEA, ExTRI, GEREDB, NTNU.Curated, TRRUST; PMID 10960361, 15030385, 15073527, 20226774
- NR2F1 (nuclear receptor subfamily 2 group F member 1): CollecTRI, DoRothEA, SIGNOR, TRRUST; PMID 15955695
- PPP2CA (protein phosphatase 2 catalytic subunit alpha): CollecTRI, DoRothEA, ExTRI, HOCOMOCO, JASPAR, NTNU.Curated, TRRUST; PMID 17526027, 19155497, 19750005
- CPAP (centrosome assembly and centriole elongation protein): KEGG
- SERPINE1 (serpin family E member 1): CollecTRI, DoRothEA, ExTRI, HTRI, HTRIdb, NTNU.Curated; PMID 17721610, 18471910, 20136501
- SNAI2 (snail family transcriptional repressor 2): CollecTRI, DoRothEA, SIGNOR, TRRUST; PMID 15955695
- FOS (Fos proto-oncogene, AP-1 transcription factor subunit): CollecTRI, DoRothEA, DoRothEA-A, ExTRI, FANTOM4, GEREDB, KEGG, NTNU.Curated, PAZAR, Pavlidis2021, RegNetwork, SIGNOR, TRED, TRRUST; PMID 11739600, 12137955, 12231642, 12432566, 12760745, 12773552, 15607527, 16785536 and 11 more
- CRTC1 (CREB regulated transcription coactivator 1): CollecTRI, DoRothEA, TRRUST; PMID 17334997
- ACACA (acetyl-CoA carboxylase alpha): CollecTRI, DoRothEA, TRRUST; PMID 19842072
- IBSP (integrin binding sialoprotein): CollecTRI, ExTRI, GEREDB, NTNU.Curated, TRRUST; PMID 18088579, 22492284, 23485603
- NDC80 (NDC80 kinetochore complex component): CollecTRI, DoRothEA, GEREDB, TRRUST; PMID 17822787
- CYP11B2 (cytochrome P450 family 11 subfamily B member 2): CollecTRI, DoRothEA, ExTRI, KEGG, KEGG-MEDICUS, NTNU.Curated, RegNetwork, TRED, TRRUST; PMID 11196473, 20097716, 21249615
- NPY (neuropeptide Y): CollecTRI, DoRothEA, ExTRI, KEGG, NTNU.Curated, TRRUST; PMID 12967770
- PTGES (prostaglandin E synthase): CollecTRI, DoRothEA, TRRUST; PMID 20688046
- SLC5A5 (solute carrier family 5 member 5): CollecTRI, DoRothEA, RegNetwork, SIGNOR, TRED; PMID 34751390
- CHGA (chromogranin A): CollecTRI, DoRothEA, ExTRI, GEREDB, NTNU.Curated, RegNetwork, SIGNOR, TRED; PMID 10197763, 10567198, 10570944, 12456801, 17889508, 22449227, 9276735, 9466982 and 2 more
- ADRA1A (adrenoceptor alpha 1A): CollecTRI, DoRothEA, RegNetwork, TRED, TRRUST; PMID 10520459
- SLC19A1 (solute carrier family 19 member 1): CollecTRI, DoRothEA, ReMap, RegNetwork, TRED, TRRUST; PMID 11078737
- NOLC1 (nucleolar and coiled-body phosphoprotein 1): CollecTRI, DoRothEA, DoRothEA-A, ExTRI, HTRI, HTRIdb, NTNU.Curated, TRRUST; PMID 21266110
- TH (tyrosine hydroxylase): CollecTRI, DoRothEA, ExTRI, GEREDB, NTNU.Curated, RegNetwork, TFactS, TRED, TRRUST; PMID 10407170, 11108136, 11238722, 15240392, 16452470, 16893419, 20367754, 9038229 and 1 more
- IL6 (interleukin 6): CollecTRI, CytReg, DoRothEA, ExTRI, GEREDB, NTNU.Curated, RegNetwork, TRED, TRRUST; PMID 11701462, 15467434, 16424113, 17495236, 18617614, 19162127, 19342597, 20100571 and 4 more
- DBH (dopamine beta-hydroxylase): CollecTRI, DoRothEA, DoRothEA-A, ExTRI, NTNU.Curated, PAZAR, RegNetwork, TRED; PMID 8753872, 9341190, 9763470
- FLT1 (fms related receptor tyrosine kinase 1): CollecTRI, DoRothEA, ExTRI, GEREDB, HOCOMOCO, NTNU.Curated, RegNetwork, TRED, TRRUST; PMID 7499271
- HLA-DQB1 (major histocompatibility complex, class II, DQ beta 1): CollecTRI, DoRothEA, KEGG, RegNetwork, TRED, TRRUST; PMID 1324879
- RP1 (RP1 axonemal microtubule associated): CollecTRI, DoRothEA, TRRUST; PMID 11593399
- LAPTM4B (lysosomal protein transmembrane 4 beta): CollecTRI, DoRothEA, ExTRI, HOCOMOCO, JASPAR, NTNU.Curated, Pavlidis2021, TRRUST; PMID 23469012
- MMP2 (matrix metallopeptidase 2): CollecTRI, DoRothEA, ExTRI, NTNU.Curated, TRRUST; PMID 10506168, 15280448, 17258390, 19324884, 23799155
- BDKRB1 (bradykinin receptor B1): CollecTRI, DoRothEA, RegNetwork, TRED, TRRUST; PMID 10842322
- CD4 (CD4 molecule): CollecTRI, DoRothEA, ExTRI, NTNU.Curated, RegNetwork, TFactS, TRED, TRRD, TRRUST; PMID 9765424
- CYP17A1 (cytochrome P450 family 17 subfamily A member 1): CollecTRI, DoRothEA, KEGG, TRRUST; PMID 2543297
- GDA (guanine deaminase): CollecTRI, ExTRI, NTNU.Curated, SIGNOR; PMID 21715638
- G6PC1 (glucose-6-phosphatase catalytic subunit 1): CollecTRI, DoRothEA, DoRothEA-A, ExTRI, KEGG, NTNU.Curated, PAZAR, SIGNOR; PMID 11544200, 12760745, 15388792, 17635106, 19583954, 20022930, 26652733
- VIP (vasoactive intestinal peptide): CollecTRI, DoRothEA, DoRothEA-A, ExTRI, NTNU.Curated, PAZAR, RegNetwork, TRED, TRRUST; PMID 1347642, 1847391
- CXCR4 (C-X-C motif chemokine receptor 4): CollecTRI, DoRothEA, RegNetwork, TRED, TRRUST; PMID 11874984
- ODC1 (ornithine decarboxylase 1): CollecTRI, DoRothEA, RegNetwork, TRED, TRRUST; PMID 1356108
- AQP3 (aquaporin 3 (Gill blood group)): CollecTRI, DoRothEA, ExTRI, GEREDB, NTNU.Curated, RegNetwork, TRED, TRRUST; PMID 18495115
- RRM2B (ribonucleotide reductase regulatory TP53 inducible subunit M2B): ARACNe-GTEx, CollecTRI, DoRothEA, RegNetwork, TRED, TRRUST; PMID 11978967
- CTSK (cathepsin K): KEGG
- POMC (proopiomelanocortin): CollecTRI, ExTRI, GEREDB, NTNU.Curated, SIGNOR, TFactS; PMID 11081181, 15319449, 21586695, 24078059
- PCSK1 (proprotein convertase subtilisin/kexin type 1): CollecTRI, DoRothEA, DoRothEA-A, HTRI, HTRIdb, RegNetwork, SIGNOR, TRED, TRRUST; PMID 8999965
- CTSO (cathepsin O): KEGG
- HLA-DOB (major histocompatibility complex, class II, DO beta): CollecTRI, DoRothEA, ExTRI, KEGG, NTNU.Curated, RegNetwork, TRED, TRRUST; PMID 12938212
- POU1F1 (POU class 1 homeobox 1): CollecTRI, ExTRI, KEGG-MEDICUS, NTNU.Curated; PMID 1972784
- ERBB2 (erb-b2 receptor tyrosine kinase 2): CollecTRI, DoRothEA, RegNetwork, TRED, TRRUST; PMID 10698518
- IL5RA (interleukin 5 receptor subunit alpha): CollecTRI, DoRothEA, ExTRI, NTNU.Curated, RegNetwork, TRED, TRRUST; PMID 9742933
- GRPR (gastrin releasing peptide receptor): CollecTRI, DoRothEA, GEREDB, TRRUST; PMID 18483184
- ETV3 (ETS variant transcription factor 3): CollecTRI, DoRothEA, ExTRI, NTNU.Curated, Pavlidis2021, RegNetwork, TRED, TRRUST; PMID 14754893
- MUC5AC (mucin 5AC, oligomeric mucus/gel-forming): CollecTRI, DoRothEA, DoRothEA-A, ExTRI, HTRI, HTRIdb, NTNU.Curated, TRRUST; PMID 17646388, 18676374, 22294049, 24487386
- NR2F6 (nuclear receptor subfamily 2 group F member 6): CollecTRI, DoRothEA, SIGNOR, TRRUST; PMID 15955695
- UXT (ubiquitously expressed prefoldin like chaperone): CollecTRI, DoRothEA, DoRothEA-A, HTRI, HTRIdb, SIGNOR, TRRUST; PMID 17761951
- TRH (thyrotropin releasing hormone): CollecTRI, DoRothEA, DoRothEA-A, ExTRI, NTNU.Curated, PAZAR, RegNetwork, TRED, TRRUST; PMID 11134186, 12113951, 18427988, 20136691, 9827656
- AR (androgen receptor): CollecTRI, DoRothEA, ExTRI, NTNU.Curated, TRRUST; PMID 15994978, 16088955, 21457548
- NR4A3 (nuclear receptor subfamily 4 group A member 3): CollecTRI, DoRothEA, ExTRI, FANTOM4, GEREDB, NTNU.Curated, RegNetwork, SIGNOR, TRED, TRRUST; PMID 10701778, 11830332, 14962944, 15949808, 16945922, 17596136, 17668895
- NF1 (neurofibromin 1): CollecTRI, DoRothEA, ExTRI, HOCOMOCO, JASPAR, NTNU.Curated, RegNetwork, TRED, TRRUST; PMID 10435592, 11175282
- NMNAT2 (nicotinamide nucleotide adenylyltransferase 2): CollecTRI, DoRothEA, Pavlidis2021, TRRUST; PMID 22027994
- PLAU (plasminogen activator, urokinase): CollecTRI, DoRothEA, TRRUST; PMID 11776974
- SMAD6 (SMAD family member 6): CollecTRI, DoRothEA, ExTRI, NTNU.Curated, TRRUST; PMID 14755548
- CASP8 (caspase 8): CollecTRI, DoRothEA, TRRUST; PMID 18342014
- CD40LG (CD40 ligand): KEGG
- CDKN2A (cyclin dependent kinase inhibitor 2A): CollecTRI, DoRothEA, HTRI, HTRIdb; PMID 19340300
- GSK3A (glycogen synthase kinase 3 alpha): CollecTRI, DoRothEA, TRRUST; PMID 11579131
- PSEN1 (presenilin 1): CollecTRI, DoRothEA, ExTRI, NTNU.Curated, RegNetwork, TRED, TRRUST; PMID 11116137
- EGR1 (early growth response 1): CollecTRI, DoRothEA, ExTRI, FANTOM4, KEGG-MEDICUS, NTNU.Curated, RegNetwork, TRED; PMID 10391889, 16497989, 17631291, 18718863, 18814180
- BCL2L11 (BCL2 like 11): CollecTRI, DoRothEA, TRRUST; PMID 20367563
- BDKRB2 (bradykinin receptor B2): CollecTRI, DoRothEA, ExTRI, NTNU.Curated, TRRUST; PMID 15632413
- MC2R (melanocortin 2 receptor): CollecTRI, DoRothEA, ExTRI, NTNU.Curated, TRRUST; PMID 17712720
- IL2 (interleukin 2): CollecTRI, CytReg, DoRothEA, ExTRI, NTNU.Curated, RegNetwork, TFactS, TRED, TRRD, TRRUST; PMID 11238674, 11313407, 12370343, 12432566, 12626549, 15993752, 17548609, 8670878 and 1 more
- GABPA (GA binding protein transcription factor subunit alpha): ARACNe-GTEx, CollecTRI, DoRothEA, TRRUST; PMID 10585419
- SLC22A8 (solute carrier family 22 member 8): CollecTRI, DoRothEA, ExTRI, GEREDB, NTNU.Curated, TRRUST; PMID 16809478
- UGT8 (UDP glycosyltransferase 8): CollecTRI, DoRothEA, DoRothEA-A, HTRI, HTRIdb, PAZAR, RegNetwork, TRED; PMID 15229398
- SOX9 (SRY-box transcription factor 9): CollecTRI, DoRothEA, ExTRI, NTNU.Curated, Pavlidis2021, ReMap, TRRUST; PMID 17289023
- STMN1 (stathmin 1): CollecTRI, DoRothEA, TRRUST; PMID 23000483
- SLC39A1 (solute carrier family 39 member 1): CollecTRI, DoRothEA, ExTRI, NTNU.Curated, TRRUST; PMID 19026724
- JUN (Jun proto-oncogene, AP-1 transcription factor subunit): CollecTRI, DoRothEA, ExTRI, KEGG, NTNU.Curated, RegNetwork, TRED, TRRUST; PMID 10403485, 10471787, 2140898, 8647095
- NTS (neurotensin): CollecTRI, DoRothEA, RegNetwork, TRED, TRRUST; PMID 7791794
- LYL1 (LYL1 basic helix-loop-helix family member): CollecTRI, DoRothEA, TRRUST; PMID 23000483
- CYP19A1 (cytochrome P450 family 19 subfamily A member 1): CollecTRI, DoRothEA, ExTRI, GEREDB, NTNU.Curated, Pavlidis2021, RegNetwork, SIGNOR, TFactS, TRED, TRRUST; PMID 11850205, 12846424, 15955695, 16740737, 17596931, 19679653, 21212407, 23566437 and 2 more
- CRH (corticotropin releasing hormone): CollecTRI, DoRothEA, ExTRI, HOCOMOCO, KEGG, NTNU.Curated, PAZAR; PMID 12062896, 16740657, 17289845, 19416907, 20472145, 24065704, 10319317
- CCL5 (C-C motif chemokine ligand 5): CollecTRI, CytReg, DoRothEA, RegNetwork, TRED, TRRUST; PMID 11413310, 12388374, 7513046
- PPARGC1A (PPARG coactivator 1 alpha): CollecTRI, ExTRI, GEREDB, NTNU.Curated, SIGNOR; PMID 11557984, 15653680, 17018277, 17451429, 19583954, 20359506, 21156859, 22980225
- HMOX1 (heme oxygenase 1): CollecTRI, DoRothEA, ExTRI, NTNU.Curated, RegNetwork, TRED, TRRUST; PMID 14523007, 17313370, 19534727
- BCL2 (BCL2 apoptosis regulator): CollecTRI, DoRothEA, DoRothEA-A, ExTRI, HTRI, HTRIdb, KEGG, NTNU.Curated, Pavlidis2021, RegNetwork, SIGNOR, TRED, TRRUST; PMID 10542244, 10753867, 11495901, 12032828, 12374787, 12603823, 12679364, 15140194 and 10 more
- POLD2 (DNA polymerase delta 2, accessory subunit): CollecTRI, DoRothEA, RegNetwork, TRED, TRRUST; PMID 10978529
- TLR9 (toll like receptor 9): CollecTRI, DoRothEA, ExTRI, NTNU.Curated, TRRUST; PMID 15294971
- IFNG (interferon gamma): CollecTRI, CytReg, DoRothEA, DoRothEA-A, ExTRI, HTRI, HTRIdb, NTNU.Curated, Pavlidis2021, RegNetwork, TFactS, TRED, TRRD, TRRUST; PMID 11907114, 12626576, 12928400, 15879136, 16713974, 18641343, 20006311, 20685939 and 5 more
- MUC4 (mucin 4, cell surface associated): CollecTRI, DoRothEA, ExTRI, GEREDB, NTNU.Curated, RegNetwork, SIGNOR, TRED, TRRUST; PMID 11418607, 19757157
- IRS2 (insulin receptor substrate 2): SIGNOR; PMID 12842910
- XPC (XPC complex subunit, DNA damage recognition and repair factor): CollecTRI, DoRothEA, ExTRI, NTNU.Curated, TRRUST; PMID 21507255
- DIO2 (iodothyronine deiodinase 2): CollecTRI, DoRothEA, DoRothEA-A, ExTRI, HOCOMOCO, NTNU.Curated, PAZAR, RegNetwork, TRED; PMID 12082130, 21704117
- HPGD (15-hydroxyprostaglandin dehydrogenase): CollecTRI, DoRothEA, RegNetwork, TRED, TRRUST; PMID 10650939
- NR5A2 (nuclear receptor subfamily 5 group A member 2): CollecTRI, DoRothEA, ExTRI, GEREDB, NTNU.Curated, TRRUST; PMID 18191017
- SNAI1 (snail family transcriptional repressor 1): CollecTRI, DoRothEA, SIGNOR, TRRUST; PMID 15955695
- UGGT1 (UDP-glucose glycoprotein glucosyltransferase 1): KEGG
- PPM1D (protein phosphatase, Mg2+/Mn2+ dependent 1D): CollecTRI, DoRothEA, GEREDB, TRRUST; PMID 19015127
- MSMB (microseminoprotein beta): CollecTRI, DoRothEA, RegNetwork, TRED, TRRUST; PMID 9704017
- FOXA1 (forkhead box A1): CollecTRI, DoRothEA, ExTRI, NTNU.Curated, TRRUST; PMID 22577344
- SPRY2 (sprouty RTK signaling antagonist 2): CollecTRI, DoRothEA, ExTRI, NTNU.Curated, RegNetwork, TRED, TRRUST; PMID 14644509, 17599098
- SPRR1B (small proline rich protein 1B): CollecTRI, DoRothEA, HTRI, HTRIdb; PMID 20042643
- CYP11A1 (cytochrome P450 family 11 subfamily A member 1): CollecTRI, DoRothEA, ExTRI, GEREDB, NTNU.Curated, RegNetwork, TRED, TRRUST; PMID 11057754, 11864972, 12530631, 17213386
- PPP2R2B (protein phosphatase 2 regulatory subunit Bbeta): CollecTRI, DoRothEA, ExTRI, NTNU.Curated, TRRUST; PMID 20533062
- REN (renin): CollecTRI, DoRothEA, DoRothEA-A, ExTRI, GEREDB, HTRI, HTRIdb, KEGG, NTNU.Curated, RegNetwork, TRED; PMID 11116131, 15857826, 22628303, 22645148, 8408633, 8645191, 8914017, 8999953 and 1 more
- PTGS2 (prostaglandin-endoperoxide synthase 2): CollecTRI, DoRothEA, ExTRI, NTNU.Curated, RegNetwork, TFactS, TRED, TRRUST; PMID 11092885, 11526505, 11668179, 14645533, 15213229, 15221958, 15289885, 16007171 and 17 more
- GNRH2 (gonadotropin releasing hormone 2): CollecTRI, DoRothEA, HTRI, HTRIdb; PMID 18599546
- PLAT (plasminogen activator, tissue type): CollecTRI, DoRothEA, DoRothEA-A, ExTRI, NTNU.Curated, PAZAR, Pavlidis2021, RegNetwork, SIGNOR, TRED, TRRUST; PMID 11179965, 7543410, 8647095
- BDNF (brain derived neurotrophic factor): CollecTRI, DoRothEA, DoRothEA-A, ExTRI, GEREDB, KEGG, NTNU.Curated, SIGNOR, TRRUST; PMID 11377882, 11719924, 14735135, 16337876, 17164818, 17456785, 17599098, 18063565 and 11 more
- PRL (prolactin): CollecTRI, DoRothEA, ExTRI, NTNU.Curated, TRRUST; PMID 10406465, 11751586, 1337142, 17187171, 17925456, 9397971
- SLC20A1 (solute carrier family 20 member 1): CollecTRI, DoRothEA, RegNetwork, TRED, TRRUST; PMID 11722845
- MITF (melanocyte inducing transcription factor): CollecTRI, DoRothEA, DoRothEA-A, ExTRI, FANTOM4, GEREDB, KEGG, NTNU.Curated, RegNetwork, SIGNOR, TRED, TRRUST; PMID 10841026, 16327152, 17083486, 18039926, 19067970, 19937254, 21519923, 22496449 and 1 more
